progesterone 11alpha-monooxygenase
Rhea reaction RHEA:86055

Enzyme classification: EC 1.14.14.197, progesterone 11alpha-monooxygenase
Equation: progesterone + reduced [NADPH--hemoprotein reductase] + O2 = 11alpha-hydroxyprogesterone + oxidized [NADPH--hemoprotein reductase] + H2O + H(+)
Left side:
- progesterone: CHEBI:17026; formula C21H30O2, charge 0; SMILES CC(=O)[C@H]1CC[C@H]2[C@@H]3CCC4=CC(=O)CC[C@]4(C)[C@H]3CC[C@]12C
- reduced [NADPH--hemoprotein reductase]: GENERIC:11964; reactive part FMNH2 (CHEBI:57618)
- O2 [dioxygen]: CHEBI:15379; formula O2, charge 0; SMILES O=O
Right side:
- 11alpha-hydroxyprogesterone [11α-hydroxyprogesterone]: CHEBI:16076; formula C21H30O3, charge 0; SMILES CC(=O)[C@H]1CC[C@H]2[C@@H]3CCC4=CC(=O)CC[C@]4(C)[C@H]3[C@H](O)C[C@]12C
- oxidized [NADPH--hemoprotein reductase]: GENERIC:11965; reactive part FMN (CHEBI:58210)
- H2O [water]: CHEBI:15377; formula H2O, charge 0; SMILES O
- H(+) [hydron]: CHEBI:15378; formula H, charge 1; SMILES [H+]
Reaction SMILES (left to right): [H][C@@]12CCC3=CC(=O)CC[C@]3(C)[C@@]1([H])CC[C@]1(C)[C@@H](C(C)=O)CC[C@@]21[H].CC1=C(C)C=C2C(=C1)NC1=C(NC(=O)NC1=O)N2C[C@H](O)[C@H](O)[C@H](O)COP(=O)([O-])[O-].O=O>>[H][C@@]12CCC3=CC(=O)CC[C@]3(C)[C@@]1([H])[C@H](O)C[C@]1(C)[C@@H](C(C)=O)CC[C@@]21[H].CC1=C(C)C=C2C(=C1)/N=C1/C(=O)[N-]C(=O)N=C1N2C[C@H](O)[C@H](O)[C@H](O)COP(=O)([O-])[O-].[H]O[H].[H+]
Status: approved, chemically balanced.
Gene Ontology function: GO:0050212 progesterone 11-alpha-monooxygenase activity
Cross-references: MetaCyc PROGESTERONE-11-ALPHA-MONOOXYGENASE-RXN; KEGG R02214
Specific form of: a steroid + reduced [NADPH--hemoprotein reductase] + O2 = a 11alpha-hydroxy steroid + oxidized [NADPH--hemoprotein reductase] + H2O + H(+) (RHEA:86087)

Literature: PMID:39766209, PMID:5417182, PMID:20850485
